uridine 5'-monophosphate(2-) (Homo sapiens): relations recorded in Recon X
These relations were computed from reaction records, so a cited paper may support only one of the underlying steps.

uridine 5'-monophosphate(2-) is produced from CDP(3-) [PMID 40615, 9556635, 10400613, 10462544, 10681547, 10948193 and 8 more]; UDP(3-) [PMID 40615, 9556635, 10369669, 10393803, 10400613, 10462544 and 13 more]; UDP-D-glucose(2-) [PMID 1315502, 2822037, 2848456, 3001038, 4403504, 7532398 and 11 more]; UDP-N-acetyl-alpha-D-glucosamine(2-) [PMID 9451016, 12872255, 22742743]; UDP-alpha-D-glucuronate(3-); UTP(4-) [PMID 15652174, 16752921, 17095758]; dADP(3-) [PMID 10462544, 11912132]; dCDP(3-) [PMID 40615, 10462544, 11912132]; dGDP(3-) [PMID 10462544, 11912132]; dUTP [PMID 64250, 9923963, 11306702, 11494055]; dolichyl phosphate(2-) [PMID 9451016, 12872255, 22742743]; orotidine 5'-phosphate(3-) [PMID 3279416, 6574608, 6893554, 8631878, 9042911, 18184586]; uridine [PMID 64250, 195585, 8812458, 9923963, 11306702, 11494055 and 3 more].
uridine 5'-monophosphate(2-) is used to produce CDP(3-) [PMID 40615, 10462544, 11912132]; UDP(3-) [PMID 40615, 10462544, 11912132, 17999954]; dADP(3-) [PMID 10462544, 11912132]; dCDP(3-) [PMID 40615, 10462544, 11912132]; dGDP(3-) [PMID 10462544, 11912132]; dUTP [PMID 64250, 9923963, 11306702, 11494055]; uridine [PMID 64250, 2129526, 2157703, 2344353, 2826576, 2840110 and 16 more].
uridine 5'-monophosphate(2-) reacts with CTP(4-) [PMID 10462544, 11912132]; UTP(4-) [PMID 10462544, 11912132]; dATP(4-) [PMID 10462544, 11912132]; dCTP [PMID 10462544, 11912132]; dGTP [PMID 10462544, 11912132]; dUDP(3-) [PMID 64250, 9923963, 11306702, 11494055].